MNXR169333: reaction in the MetaNetX namespace

Reaction: L-methionyl-[protein] (MNXM1090455) + O2 (MNXM735438) + NADPH (MNXM738702) = L-methionyl-S-oxide-[protein] (MNXM1090458) + NADP(+) (MNXM5) + H2O (WATER)
Not balanced or not checked.

The same reaction in each source database:
- Rhea 49136: L-methionyl-[protein] + NADPH + O2 + H(+) = L-methionyl-S-oxide-[protein] + NADP(+) + H2O
